Text mining of the figure suggests these Homo sapiens genes: ADO, EBP, ARG1

Caption: Mechanism of CD73 downregulated expression induced by TgROP18 and its consequences on dMφ dysfunction. TgROP18 downregulates CD73 expression on dMφ through the LSD1/SNAIL1 signaling pathway. The reduction in CD73 expression subsequent to T. gondii infection leads to reduced expression levels of Arg-1 and IL-10 through the Ado/A2AR/PKA/p-CREB/C/EBPβ signaling pathway, ultimately resulting in the dysfunctional maternal–fetal tolerance of dMφ
Paper: Toxoplasma gondii ROP18 induces maternal–fetal dysfunction by downregulating CD73 expression on decidual macrophages. Jingjing Guo, et al. Parasit Vectors. 2025;18(NA). PMC11853993, F7
Pathway figure: CD73 downregulated expression induced by TgROP18 and its consequences on dMφ dysfunction
